# TMC5
Organism: Homo sapiens
Identifier: Q6UXY8
Protein name: Transmembrane channel-like protein 5

Regulation collected from pathway and interaction resources:
- FOXP3 (Forkhead box protein P3) regulates transcription of TMC5 [HTRIdb; PMID 20554955]

Intercellular roles and location: intracellular, ion channel, transmembrane, transporter